Pathway figure: AID-associated gene network
Paper: Activation-induced cytidine deaminase (AID) linking immunity, chronic inflammation, and cancer. Diana Mechtcheriakova, et al. Cancer Immunol Immunother. 2012 Sep;61(9):1591-1598. PMC3427704, F1
Automatic matches of the figure's words to Homo sapiens gene names (unchecked): IL17C, PAX5, CD40LG, BCL6, SUPT5H, MSC, STAT6, ID2, YY1, IRF4, IRF8, MDM2, EXOSC6, EXOSC9, EXOSC8, EXOSC4, EXOSC1, EXOSC2, EXOSC7, EXOSC3, EXOSC5, PRKDC, PTBP2, DIS3, TP53, NANOG, KPNA1, TOP2B, UNG

Caption: AID-associated gene network. Gene network displaying AID as key gene was created using the Ingenuity Pathway Analysis Software (IPA; http://www.ingenuity.com). Different gene modules are spatially separated for visualization: stimuli controlling AID expression and activity (green color code); transcriptional regulators (red color code); an additional level of AID regulation is displayed by a group of miRNAs (brown color code); direct and indirect AID-interacting molecules associated with functional activity of AID (blue color code); molecules modulated by AID activity including various Ig isotypes as consequence of CSR events and examples of affected pluripotency genes as a result of AID-mediated reprogramming and DNA demethylation as well as TP53 being a prominent target of AID as genome-wide mutator (cyan color code)
